Organism: Mus musculus
Source: miRTarBase
Content: experimentally tested microRNA to target interactions; genes are those of the organism named

Weak evidence from HITS-CLIP, PMID 19536157 (2):
- Pdpk1 (3-phosphoinositide dependent protein kinase 1)
- Iffo2 (intermediate filament family orphan 2)

Weak evidence from HITS-CLIP, PMID 21258322 (11):
C3ar1, Ednra, Gdpgp1, Mmp25, Ncan, Rbak, Sfxn3, Stxbp5l, Syt15, Tpgs2, Ttyh1

Weak evidence from HITS-CLIP, PMID 23142080 (3):
Snhg11, Srgn, Rnf169

Weak evidence from HITS-CLIP, PMID 25083871 (9):
Homer2, Lrrc75b, Pln, Ptpn21, Nuggc, G3bp2, Rnf152, Pappa, Magi2

microRNA: mmu-miR-3074-2-3p
